# GUCY1A2-B3
Type: complex
Organism: Homo sapiens
Identifier: SIGNOR-C138
Members: GUCY1A2, GUCY1B1

Targets:
1. GUCY1A2-B3 (complex) up-regulates the quantity of 3',5'-cyclic GMP (small molecule) by chemical modification. PMID 10977868